lipopolysaccharide, Escherichia coli O111 B4 (part 1 of 12)
Mus musculus, Comparative Toxicogenomics Database, MeSH C440499

Lipopolysaccharide, Escherichia coli O111 B4 results in increased expression of mRNA:
- Abtb2, Acod1, Acy1, Adh7, Adora2b, Apol9a, Aqp9, Arhgef3, Arid5a, Atf3, Batf, Bcl2a1a, Bcl2a1b, Bcl2a1d, Birc3, C3, Calcrl, Ca6, Casp4, Ccdc85b, Ccl17, Ccl5, Ccl7, Ccr1, Ccrl2, Cd274, Cd40, Cd69, Cd80, Cd83, Cdk6, Chac1, Cish, Clec2d, Clec4d, Clec4e, Cmpk2, Csf1, Csprs, Csrnp1, Cth, Cxcl11, Cxcl3, Daxx, Dcbld2, Ddx60, Dusp16, Dusp5, Eda2r, Edn1, Egr2, Ehd1, Ell2, Enpp4, Errfi1, F3, Fbln5, Fgr, Flrt2, Fnbp1l, Gadd45a, Gadd45b, Galnt3, Gbp2, Gbp2b, Gbp3, Gbp5, Gbp7, Gch1, Glipr2, Gpat3, Gpr84, Gsap, Gstp3, Gtpbp2, Gvin1, Gvin2, Gvin-ps2, Gvin-ps3, Gvin-ps5, H2-Q10, Hbegf, Hcar2, Hck, Hdc, Helz2, Herc6, Hmga2, Icam1, Icosl, Id1, Ifi202b, Ifi203, Ifi204, Ifi205, Ifi209, Ifi211, Ifi44l, Ifih1, Ifit1, Ifit2, Igtp, Iigp1, Iigp1c, Ikbke, Il1rn, Il23a, Il27, Irak2, Irf1, Irgm1, Irgm2, Isg15, Isg20, Itga5, Itgal, Jak2, Junb, Lilrb4b, Lims2, Lpl, Lpp, Lrrc32, Lta, Ltb, Malt1, Marcksl1, Mir155, Mlkl, Mmp13, Mmp9, Mndal, Mx1, Mx2, Myc, Myo10, Nfkb1, Nfkb2, Nfkbib, Nfkbie, Nfkbiz, Nlrp3, Oas1b, Oasl1, Olr1, Osbp2, Osgin2, Osm, P3h2, Parp14 (PMID 36008994)
- Pdcd1, Pdgfb, Peli1, Phlda1, Pilra, Pim1, Plaur, Plk2, Ppp1r15a, Ptafr, Ptger2, Rab11fip1, Ralgds, Rapgef2, Rel, Relb, Resf1, Rffl, Rgs1, Rgs16, Rhbdf2, Rhoc, Rigi, Rnd1, Rnf19b, Rsad2, Saa3, Serpine1, Sesn2, Slc15a3, Slc1a4, Slc20a1, Slc31a2, Slc39a2, Slc4a7, Slc7a11, Slc7a7, Slfn4, Slfn5, Slfn8, Soat2, Sp100, Spink5, Src, Stap1, Stat2, Stk40, Stx11, Svop, Tagap, Tnc, Tnfaip2, Tnfaip3, Tnfsf15, Tor3a, Traf1, Trib3, Trim21, Trim30a, Trim30c, Usp18, Xaf1, Zbp1, Zc3h12a, Zc3h12c, Zfp420 (PMID 36008994)
- Ccl2, Ccl3, Ccl4, Il10, Il18, Lif, Tlr2 (PMID 24799421)
- Cxcl2, Eif2ak2, Fas, Fasl, Il1a (PMID 17483119)
- Bax, Casp3, Keap1, Sqstm1 (PMID 38729284)
- Hes5, Hey2, Jag1, Notch1 (PMID 21843347)
- Cebpb, Kdm5a, Kdm6b (PMID 36537648)
- Gpx1, Nfe2l2, Sirt1 (PMID 27171376)
- Rho, Rock1, Rock2 (PMID 30924981)
- Csf2, Csf3 (PMID 30523158)
- Cybb, Slc9a1 (PMID 24070585)
- Fbxo32, Trim63 (PMID 30548229)
- Hmox1, Prkn (PMID 21858193)
- Irak3, Socs3 (PMID 32590029)
- Myd88, Ticam2 (PMID 22341560)
- Arg2 (PMID 33929904)
- Cd86 (PMID 30465881)
- Cebpd (PMID 25164664)
- Clic4 (PMID 21469130)
- Cnr1 (PMID 27498155)
- Cxcl10 (PMID 22036724)
- Ddit3 (PMID 21949157)
- Gclm (PMID 34896185)
- Hmgb1 (PMID 24802390)
- Ifnb1 (PMID 19857559)
- Ifng (PMID 7536360)
- Il12b (PMID 23690655)
- Il1b (PMID 12010990)
- Il3 (PMID 26852703)
- Il4 (PMID 21865055)
- Il6 (PMID 10944112)
- Lcn2 (PMID 32385136)
- Map3k5 (PMID 33069748)
- Ncf1 (PMID 33222683)
- Nfkbia (PMID 10896383)
- Nos2 (PMID 12860292)
- Pink1 (PMID 36804394)
- Ptgs2 (PMID 18295200)
- Rela (PMID 28606428)
- Sod2 (PMID 21767162)
- Tnf (PMID 12571865)
- Vcam1 (PMID 38701888)

Lipopolysaccharide, Escherichia coli O111 B4 results in decreased expression of mRNA:
- Abcd2, Adm, Agfg2, Anln, Apoc2, Asf1b, Aspm, Aurka, Aurkb, Birc5, Blm, Brca1, Brip1, Bub1, Bub1b, Card14, Cbr2, Ccna2, Ccnb1, Ccnb2, Ccne2, Cd109, Cd24a, Cd28, Cdc20, Cdc25c, Cdc6, Cdca2, Cdca3, Cdca7l, Cdk1, Cdkn2c, Cdkn3, Cenpa, Cenpe, Cenpf, Cenph, Cenpi, Cenpk, Cenpm, Cenpn, Cenpp, Cep55, Cerk, Chek2, Cip2a, Cit, Ckap2, Ckap2l, Cks2, Clec12a, Clec4a3, Clspn, Crip1, Cx3cr1, Cytip, Dbp, Depdc1a, Depdc1b, Diaph3, Dlgap5, Dtl, E2f8, Ect2, Egln3, Ephx1, Epm2a, Esco2, Exo1, Fam78a, Sack1d, Fancd2, Fanci, Fbxo5, Foxm1, Gen1, Gins1, Gins3, Gpd1l, Gpr15lg, Gpr183, Grtp1, H1f5, H2ac10, H2ac11, H2ac22, H2ac4, H2ax, H2bc12, H2bc15, H2bc8, H3c1, Hacd4, Hjurp, Hmgb2, Hmmr, Hpgd, Ighm, Il6ra, Impa2, Iqgap3, Irs2, Kif11, Kif14, Kif15, Kif18a, Kif18b, Kif20a, Kif20b, Kif22, Kif23, Kif2c, Kif4, Klhl30, Knl1, Knstrn, Kntc1, L3hypdh, Lockd, Lpar5, Lrp2bp, Ly86, Mad2l1, Mafb, Map2k6, Marveld1, Mastl, Mcm10, Mcm5, Mcm7, Melk, Mir223hg, Mis18bp1, Mki67, Mrc1, Ms4a4a, Mtfr2, Mxd4, Mybl2, Myo1f, Ncapd2, Ncapg, Ncaph, Ndc80, Neil3, Nek2, Nlrp10, Nrm, Nsl1, Nuf2 (PMID 36008994)
- Nusap1, Or5v1, Or5v1b, Parpbp, Pbk, Pclaf, Pcyox1, Pdcd4, Pimreg, Plk1, Pole, Prc1, Prr11, Prss35, Prtg, Rab7b, Racgap1, Rad51, Rad54l, Rasa3, Rrm1, Rrm2, S100a4, Scel, Selenbp1, Sesn1, Sgo1, Sgsh, Shcbp1, Ska3, Slc37a2, Slc40a1, Slc9a9, Spag5, Spc24, Spc25, Spdl1, Sptssa, St6gal1, Stc1, Stil, Stmn1, Tacc3, Tfap4, Tfdp2, Ticrr, Tifab, Tlr13, Top2a, Tpx2, Troap, Ttk, Ube2c, Ube2t, Uhrf1, Vsir, Wdhd1, Wee1, Zdhhc14, Zwilch (PMID 36008994)
- Ces1d, Ces2g, Sftpb (PMID 33900070)
- Cnr2, Trpv2, Trpv4 (PMID 27498155)
- Gclc, Gclm, Nqo1 (PMID 34896185)
- Map1lc3b, Nfe2l2, Sod2 (PMID 38729284)
- mt-Nd1, Ptgs2, Tfam (PMID 21767162)
- Abca1, Scarb1 (PMID 12010990)
- P2rx4, P2rx7 (PMID 33929904)
- Cxcr4 (PMID 38701888)
- Cyp2a5 (PMID 12499123)
- Il4i1 (PMID 36537648)
- Ppp2ca (PMID 33069748)
- Ptgs1 (PMID 21513785)
- Tlr4 (PMID 30523158)

Lipopolysaccharide, Escherichia coli O111 B4 results in increased expression of protein:
- Bcl2l11, Ccl4, Cycs, Il1rn, Syk (PMID 35681471)
- Bax, Cldn1, Keap1, Sqstm1 (PMID 38729284)
- Acta2, Smad4, Tgfb1 (PMID 25234611)
- Cd14, Lbp, Sod1 (PMID 32677756)
- Cd80, Cd86, Il1b (PMID 23353651)
- Cebpb, Kdm5a, Kdm6b (PMID 36537648)
- Rho, Rock1, Rock2 (PMID 30924981)
- Casp1, Il18 (PMID 36577154)
- Casp3, Rela (PMID 33049095)
- Ccl2, Il10 (PMID 21865055)
- Ccl5, Cma1 (PMID 31812773)
- Cxcl2, Mcl1 (PMID 33949057)
- Cybb, Slc9a1 (PMID 24070585)
- Fbxo32, Nlrp3 (PMID 30548229)
- Hmox1, Nfe2l2 (PMID 21963524)
- Icam1, Vcam1 (PMID 25080890)
- Il12b, Il6 (PMID 10944112)
- Il33, Mpo (PMID 25980587)
- Tlr2, Tlr4 (PMID 24799421)
- Aif1 (PMID 30465881)
- Csf3 (PMID 30523158)
- Cxcl10 (PMID 22036724)
- Fos (PMID 23178662)
- Gpt (PMID 27171376)
- Hif1a (PMID 26213241)
- Hmgb1 (PMID 19265175)
- Ifng (PMID 29289488)
- Jun (PMID 25843058)
- Myd88 (PMID 26961612)
- Nos2 (PMID 18295200)
- Nqo1 (PMID 34896185)
- Pink1 (PMID 36804394)
- Prkn (PMID 21858193)
- Ptgs2 (PMID 17439952)
- Scn8a (PMID 32471037)
- Tnf (PMID 12860292)
- Tslp (PMID 24670797)

Lipopolysaccharide, Escherichia coli O111 B4 results in increased secretion of protein:
- Ccl1, Ccl11, Ccl25, Ccl9, Cxcl12, Cxcl9, Fasl, Ifng, Il12b, Il13, Il17a, Il1a, Il2, Il3, Il4, Lep, Timp1, Timp2, Timp4, Tnfrsf1a, Tnfrsf1b, Xcl1 (PMID 22341560)
- Flt1, Vegfa (PMID 21843347)
- Hmgb1, Ifnb1 (PMID 21767162)
- Ccl2 (PMID 21426947)
- Ccl5 (PMID 21469130)
- Cxcl15 (PMID 21644799)
- Cxcl2 (PMID 21507677)
- Ighg1 (PMID 21664492)
- Il10 (PMID 21575650)
- Il18 (PMID 36577154)
- Il1b (PMID 19265175)
- Il6 (PMID 17868967)
- Tnf (PMID 15060681)
- Vwf (PMID 34678311)

Lipopolysaccharide, Escherichia coli O111 B4 results in decreased expression of protein:
- Bcl2, Becn1, Cat, Cldn3, Hmox1, Ocln (PMID 38729284)
- Cdh5, S1pr1, Sphk1, Tjp1 (PMID 38823539)
- Gclc, Keap1, Nfe2l2, Nqo1 (PMID 34896185)
- Dlg4, Snap25, Syp (PMID 35681471)
- Mc2r, Sirt1 (PMID 27052214)
- Sod2, Tfam (PMID 21767162)
- Cdh1 (PMID 25234611)
- Cldn1 (PMID 39237074)
- Il4i1 (PMID 36537648)
- Nfkbia (PMID 10896383)
- Plcg1 (PMID 36804394)
- Ppp2ca (PMID 33069748)
- Ptgs1 (PMID 21513785)
- Scarb1 (PMID 12010990)
- Scn8a (PMID 24070585)
- Trem2 (PMID 34516974)

Lipopolysaccharide, Escherichia coli O111 B4 results in increased phosphorylation of protein:
- Irf3, Rela, Stat1, Stat3 (PMID 21469130)
- Mapk1, Mapk3, Mapk8, Mapk9 (PMID 17868967)
- Mapk11, Mapk12, Mapk13, Mapk14 (PMID 38735591)
- Map2k4, Map2k7 (PMID 25913072)
- Map3k7, Nfkbib (PMID 22036724)
- Mtor, Pik3cb (PMID 38729284)
- Smad2, Smad3 (PMID 25234611)
- Akt1 (PMID 28442377)
- Chuk (PMID 18295200)
- Irak1 (PMID 26961612)
- Jak1 (PMID 32677756)
- Jak2 (PMID 21426947)
- Jun (PMID 23178662)
- Myl2 (PMID 38823539)
- Nfkbia (PMID 21537903)
- Prkca (PMID 29753610)
- Tbk1 (PMID 28883758)

Lipopolysaccharide, Escherichia coli O111 B4 results in decreased activity of protein:
- Bche, Ces2b, Ces2e, Ces2g, Pnpla6, Pnpla7 (PMID 33900070)
- Gsr, Sod2 (PMID 27171376)
- Cat (PMID 25234611)

Lipopolysaccharide, Escherichia coli O111 B4 affects the localization of protein:
- Fos, Jun (PMID 23690655)
- Nfe2l2, Nfkbia (PMID 32677756)
- Nfkb1, Rela (PMID 18295200)
- Stat1, Stat3 (PMID 24161485)
- Tlr4 (PMID 22341560)

Lipopolysaccharide, Escherichia coli O111 B4 results in increased activity of protein:
- Ikbkb, Pparg (PMID 17439952)
- Gpt (PMID 34896185)
- Mpo (PMID 30924981)
- Nfkb1 (PMID 10896383)
- Rela (PMID 18496239)

Lipopolysaccharide, Escherichia coli O111 B4 affects the expression of mRNA:
- Ccl2, Il1b, Il6, Tnf (PMID 23420887)

Lipopolysaccharide, Escherichia coli O111 B4 affects the expression of protein:
- Ccl2, Il6, Tnf (PMID 23420887)
- Vwf (PMID 34678311)

Lipopolysaccharide, Escherichia coli O111 B4 results in increased expression of protein modified form:
- Fos (PMID 25913072)
- Irf3 (PMID 30523158)
- Procr (PMID 26298005)
- Stat1 (PMID 33069748)

Lipopolysaccharide, Escherichia coli O111 B4 affects the phosphorylation of protein:
- Atf2, Irf3 (PMID 23178662)

Lipopolysaccharide, Escherichia coli O111 B4 results in decreased phosphorylation of protein:
- Chuk (PMID 38735591)
- Foxo3 (PMID 30548229)

Lipopolysaccharide, Escherichia coli O111 B4 results in decreased secretion of protein:
- Il23a (PMID 24583143)
- Tshb (PMID 26298005)

Lipopolysaccharide, Escherichia coli O111 B4 results in increased degradation of protein:
- Irf3 (PMID 22341560)
- Nfkbia (PMID 10896383)

Lipopolysaccharide, Escherichia coli O111 B4 results in increased cleavage of protein:
- Casp1 (PMID 34896185)

Lipopolysaccharide, Escherichia coli O111 B4 affects the localization of protein modified form:
- Stat1 (PMID 27378624)

Interactions in context:
- Tosylphenylalanyl Chloromethyl Ketone inhibits the reaction [lipopolysaccharide, Escherichia coli O111 B4 results in decreased expression of ABCA1 mRNA] (PMID 12010990)
- Resveratrol inhibits the reaction [lipopolysaccharide, Escherichia coli O111 B4 results in increased expression of ACTA2 protein] (PMID 25234611)
- 2-(7-(3,4-dimethoxyphenyl)imidazo(1,2-c)pyrimidin-5-ylamino)nicotinamide inhibits the reaction [lipopolysaccharide, Escherichia coli O111 B4 results in increased expression of AIF1 protein] (PMID 35681471)
- [2-(4-morpholinyl)-8-phenyl-4H-1-benzopyran-4-one co-treated with forsythiaside] inhibits the reaction [lipopolysaccharide, Escherichia coli O111 B4 results in increased phosphorylation of AKT1 protein] (PMID 38729284)
- 2-(4-morpholinyl)-8-phenyl-4H-1-benzopyran-4-one inhibits the reaction [lipopolysaccharide, Escherichia coli O111 B4 results in increased phosphorylation of AKT1 protein] (PMID 38729284)
- Dexamethasone inhibits the reaction [lipopolysaccharide, Escherichia coli O111 B4 results in increased phosphorylation of AKT1 protein] (PMID 38729284)
- forsythiaside inhibits the reaction [lipopolysaccharide, Escherichia coli O111 B4 results in increased phosphorylation of AKT1 protein] (PMID 38729284)
- hydroquinone inhibits the reaction [lipopolysaccharide, Escherichia coli O111 B4 results in increased phosphorylation of AKT1 protein] (PMID 28883758)
- [imoxin co-treated with lipopolysaccharide, Escherichia coli O111 B4] results in increased phosphorylation of AKT1 protein (PMID 30548229)
- [lipopolysaccharide, Escherichia coli O111 B4 co-treated with IFNG protein] results in increased phosphorylation of AKT1 protein (PMID 20060843)
- pipoxolan inhibits the reaction [lipopolysaccharide, Escherichia coli O111 B4 results in increased phosphorylation of AKT1 protein] (PMID 32677756)
- Quercetin inhibits the reaction [[lipopolysaccharide, Escherichia coli O111 B4 co-treated with IFNG protein] results in increased phosphorylation of AKT1 protein] (PMID 20060843)
- zerumbone inhibits the reaction [lipopolysaccharide, Escherichia coli O111 B4 results in increased phosphorylation of AKT1 protein] (PMID 28442377)
- ALDH2 protein affects the reaction [[Formaldehyde affects the susceptibility to lipopolysaccharide, Escherichia coli O111 B4] which affects the activity of NOS2 protein] (PMID 37638564)
- ALDH2 protein affects the reaction [[Formaldehyde affects the susceptibility to lipopolysaccharide, Escherichia coli O111 B4] which affects the expression of HIF1A protein] (PMID 37638564)
- ALDH2 protein affects the reaction [[Formaldehyde affects the susceptibility to lipopolysaccharide, Escherichia coli O111 B4] which affects the expression of IL1B mRNA] (PMID 37638564)
- ALDH2 protein affects the reaction [[Formaldehyde affects the susceptibility to lipopolysaccharide, Escherichia coli O111 B4] which affects the expression of IL1B protein] (PMID 37638564)
- ALDH2 protein affects the reaction [[Formaldehyde affects the susceptibility to lipopolysaccharide, Escherichia coli O111 B4] which affects the expression of TNF mRNA] (PMID 37638564)
- ALDH2 protein affects the reaction [[Formaldehyde affects the susceptibility to lipopolysaccharide, Escherichia coli O111 B4] which affects the expression of TNF protein] (PMID 37638564)
- ALDH2 protein affects the reaction [[Formaldehyde affects the susceptibility to lipopolysaccharide, Escherichia coli O111 B4] which affects the secretion of IL1B protein] (PMID 37638564)
- ALDH2 protein affects the reaction [[Formaldehyde affects the susceptibility to lipopolysaccharide, Escherichia coli O111 B4] which affects the secretion of TNF protein] (PMID 37638564)
- ALDH2 protein affects the reaction [SYP-5 compound affects the reaction [[Formaldehyde affects the susceptibility to lipopolysaccharide, Escherichia coli O111 B4] which affects the expression of HIF1A protein]] (PMID 37638564)
- SYP-5 compound affects the reaction [ALDH2 protein affects the reaction [[Formaldehyde affects the susceptibility to lipopolysaccharide, Escherichia coli O111 B4] which affects the activity of NOS2 protein]] (PMID 37638564)
- SYP-5 compound affects the reaction [ALDH2 protein affects the reaction [[Formaldehyde affects the susceptibility to lipopolysaccharide, Escherichia coli O111 B4] which affects the secretion of IL1B protein]] (PMID 37638564)
- SYP-5 compound affects the reaction [ALDH2 protein affects the reaction [[Formaldehyde affects the susceptibility to lipopolysaccharide, Escherichia coli O111 B4] which affects the secretion of TNF protein]] (PMID 37638564)
- Drugs, Chinese Herbal affects the reaction [lipopolysaccharide, Escherichia coli O111 B4 affects the phosphorylation of ATF2 protein] (PMID 23178662)
- Dexamethasone inhibits the reaction [lipopolysaccharide, Escherichia coli O111 B4 results in increased expression of BAX mRNA] (PMID 38729284)
- Dexamethasone inhibits the reaction [lipopolysaccharide, Escherichia coli O111 B4 results in increased expression of BAX protein] (PMID 38729284)
- forsythiaside inhibits the reaction [lipopolysaccharide, Escherichia coli O111 B4 results in increased expression of BAX mRNA] (PMID 38729284)
- forsythiaside inhibits the reaction [lipopolysaccharide, Escherichia coli O111 B4 results in increased expression of BAX protein] (PMID 38729284)
- Dexamethasone inhibits the reaction [lipopolysaccharide, Escherichia coli O111 B4 results in decreased expression of BCL2 protein] (PMID 38729284)
- forsythiaside inhibits the reaction [lipopolysaccharide, Escherichia coli O111 B4 results in decreased expression of BCL2 protein] (PMID 38729284)
- 2-(7-(3,4-dimethoxyphenyl)imidazo(1,2-c)pyrimidin-5-ylamino)nicotinamide inhibits the reaction [lipopolysaccharide, Escherichia coli O111 B4 results in increased expression of BCL2L11 protein] (PMID 35681471)
- 2-(4-morpholinyl)-8-phenyl-4H-1-benzopyran-4-one inhibits the reaction [lipopolysaccharide, Escherichia coli O111 B4 results in decreased expression of BECN1 protein] (PMID 38729284)
- BECN1 protein affects the reaction [lipopolysaccharide, Escherichia coli O111 B4 results in increased secretion of HMGB1 protein] (PMID 19265175)
- Dexamethasone inhibits the reaction [lipopolysaccharide, Escherichia coli O111 B4 results in decreased expression of BECN1 protein] (PMID 38729284)
- [forsythiaside co-treated with 2-(4-morpholinyl)-8-phenyl-4H-1-benzopyran-4-one] inhibits the reaction [lipopolysaccharide, Escherichia coli O111 B4 results in decreased expression of BECN1 protein] (PMID 38729284)
- forsythiaside inhibits the reaction [lipopolysaccharide, Escherichia coli O111 B4 results in decreased expression of BECN1 protein] (PMID 38729284)
- BRD2 mutant form affects the reaction [lipopolysaccharide, Escherichia coli O111 B4 affects the expression of CCL2 mRNA] (PMID 23420887)
- BRD2 mutant form affects the reaction [lipopolysaccharide, Escherichia coli O111 B4 affects the expression of CCL2 protein] (PMID 23420887)
- BRD2 mutant form affects the reaction [lipopolysaccharide, Escherichia coli O111 B4 affects the expression of IL6 mRNA] (PMID 23420887)
- BRD2 mutant form affects the reaction [lipopolysaccharide, Escherichia coli O111 B4 affects the expression of IL6 protein] (PMID 23420887)
- BRD2 mutant form affects the reaction [lipopolysaccharide, Escherichia coli O111 B4 affects the expression of TNF mRNA] (PMID 23420887)
- BRD2 mutant form affects the reaction [lipopolysaccharide, Escherichia coli O111 B4 affects the expression of TNF protein] (PMID 23420887)
- BRD2 protein affects the reaction [lipopolysaccharide, Escherichia coli O111 B4 affects the expression of CCL2 mRNA] (PMID 23420887)
- BRD2 protein affects the reaction [lipopolysaccharide, Escherichia coli O111 B4 affects the expression of IL1B mRNA] (PMID 23420887)
- BRD2 protein affects the reaction [lipopolysaccharide, Escherichia coli O111 B4 affects the expression of IL6 mRNA] (PMID 23420887)
- BRD2 protein affects the reaction [lipopolysaccharide, Escherichia coli O111 B4 affects the expression of TNF mRNA] (PMID 23420887)
- (+)-JQ1 compound inhibits the reaction [lipopolysaccharide, Escherichia coli O111 B4 promotes the reaction [BRD2 protein binds to CCNA2 promoter]] (PMID 24319289)
- (+)-JQ1 compound inhibits the reaction [lipopolysaccharide, Escherichia coli O111 B4 promotes the reaction [BRD2 protein binds to IL6 promoter]] (PMID 23420887)
- (+)-JQ1 compound inhibits the reaction [lipopolysaccharide, Escherichia coli O111 B4 promotes the reaction [BRD2 protein binds to TNF promoter]] (PMID 23420887)
- lipopolysaccharide, Escherichia coli O111 B4 promotes the reaction [BRD2 protein binds to CCNA2 promoter] (PMID 24319289)
- lipopolysaccharide, Escherichia coli O111 B4 promotes the reaction [BRD2 protein binds to IL6 promoter] (PMID 23420887)
- lipopolysaccharide, Escherichia coli O111 B4 promotes the reaction [BRD2 protein binds to TNF promoter] (PMID 23420887)
- BRD3 mutant form affects the reaction [lipopolysaccharide, Escherichia coli O111 B4 affects the expression of CCL2 mRNA] (PMID 23420887)
- BRD3 mutant form affects the reaction [lipopolysaccharide, Escherichia coli O111 B4 affects the expression of CCL2 protein] (PMID 23420887)
- BRD3 mutant form affects the reaction [lipopolysaccharide, Escherichia coli O111 B4 affects the expression of IL6 mRNA] (PMID 23420887)
- BRD3 mutant form affects the reaction [lipopolysaccharide, Escherichia coli O111 B4 affects the expression of IL6 protein] (PMID 23420887)
- BRD3 mutant form affects the reaction [lipopolysaccharide, Escherichia coli O111 B4 affects the expression of TNF mRNA] (PMID 23420887)
- BRD3 mutant form affects the reaction [lipopolysaccharide, Escherichia coli O111 B4 affects the expression of TNF protein] (PMID 23420887)
- BRD4 mutant form affects the reaction [lipopolysaccharide, Escherichia coli O111 B4 affects the expression of CCL2 mRNA] (PMID 23420887)
- BRD4 mutant form affects the reaction [lipopolysaccharide, Escherichia coli O111 B4 affects the expression of CCL2 protein] (PMID 23420887)
- BRD4 mutant form affects the reaction [lipopolysaccharide, Escherichia coli O111 B4 affects the expression of IL6 mRNA] (PMID 23420887)
- BRD4 mutant form affects the reaction [lipopolysaccharide, Escherichia coli O111 B4 affects the expression of IL6 protein] (PMID 23420887)
- BRD4 mutant form affects the reaction [lipopolysaccharide, Escherichia coli O111 B4 affects the expression of TNF mRNA] (PMID 23420887)
- BRD4 mutant form affects the reaction [lipopolysaccharide, Escherichia coli O111 B4 affects the expression of TNF protein] (PMID 23420887)
- (+)-JQ1 compound inhibits the reaction [lipopolysaccharide, Escherichia coli O111 B4 promotes the reaction [BRD4 protein binds to IL6 promoter]] (PMID 23420887)
- (+)-JQ1 compound inhibits the reaction [lipopolysaccharide, Escherichia coli O111 B4 promotes the reaction [BRD4 protein binds to TNF promoter]] (PMID 24799421)
- lipopolysaccharide, Escherichia coli O111 B4 promotes the reaction [BRD4 protein binds to IL6 promoter] (PMID 23420887)
- lipopolysaccharide, Escherichia coli O111 B4 promotes the reaction [BRD4 protein binds to TNF promoter] (PMID 24799421)
- [GPR55 gene mutant form affects the susceptibility to lipopolysaccharide, Escherichia coli O111 B4] which results in decreased expression of BST2 mRNA (PMID 30465881)
- [Adenosine Triphosphate co-treated with lipopolysaccharide, Escherichia coli O111 B4] results in increased activity of CASP1 protein (PMID 33929904)
- Curcumin inhibits the reaction [[Ovalbumin co-treated with lipopolysaccharide, Escherichia coli O111 B4] results in increased cleavage of CASP1 protein] (PMID 34998855)
- Curcumin inhibits the reaction [[Ovalbumin co-treated with lipopolysaccharide, Escherichia coli O111 B4] results in increased expression of CASP1 mRNA] (PMID 34998855)
- [Dexamethasone co-treated with Curcumin] inhibits the reaction [[Ovalbumin co-treated with lipopolysaccharide, Escherichia coli O111 B4] results in increased cleavage of CASP1 protein] (PMID 34998855)
- [Dexamethasone co-treated with Curcumin] inhibits the reaction [[Ovalbumin co-treated with lipopolysaccharide, Escherichia coli O111 B4] results in increased expression of CASP1 mRNA] (PMID 34998855)
- diallyl disulfide inhibits the reaction [lipopolysaccharide, Escherichia coli O111 B4 results in increased cleavage of CASP1 protein] (PMID 34896185)
- [lipopolysaccharide, Escherichia coli O111 B4 co-treated with Adenosine Triphosphate] promotes the reaction [PYCARD protein binds to CASP1 protein] (PMID 36577999)
- [lipopolysaccharide, Escherichia coli O111 B4 co-treated with Adenosine Triphosphate] results in increased cleavage of CASP1 protein (PMID 36577999)
- [lipopolysaccharide, Escherichia coli O111 B4 co-treated with Adenosine Triphosphate] results in increased expression of CASP1 protein modified form (PMID 32721574)
- [lipopolysaccharide, Escherichia coli O111 B4 co-treated with Imiquimod] results in increased cleavage of CASP1 protein (PMID 36577999)
- [lipopolysaccharide, Escherichia coli O111 B4 co-treated with Nigericin] results in increased cleavage of CASP1 protein (PMID 36577999)
- [lipopolysaccharide, Escherichia coli O111 B4 co-treated with Uric Acid] results in increased cleavage of CASP1 protein (PMID 36577999)
- lonidamine inhibits the reaction [[lipopolysaccharide, Escherichia coli O111 B4 co-treated with Adenosine Triphosphate] promotes the reaction [PYCARD protein binds to CASP1 protein]] (PMID 36577999)
- lonidamine inhibits the reaction [[lipopolysaccharide, Escherichia coli O111 B4 co-treated with Adenosine Triphosphate] results in increased cleavage of CASP1 protein] (PMID 36577999)
- lonidamine inhibits the reaction [[lipopolysaccharide, Escherichia coli O111 B4 co-treated with Imiquimod] results in increased cleavage of CASP1 protein] (PMID 36577999)
- lonidamine inhibits the reaction [[lipopolysaccharide, Escherichia coli O111 B4 co-treated with Nigericin] results in increased cleavage of CASP1 protein] (PMID 36577999)
- lonidamine inhibits the reaction [[lipopolysaccharide, Escherichia coli O111 B4 co-treated with Uric Acid] results in increased cleavage of CASP1 protein] (PMID 36577999)
- N-(1,2,3,5,6,7-hexahydro-S-indacen-4-ylcarbamoyl)-4-(2-hydroxy-2-propanyl)-2-furansulfonamide inhibits the reaction [[lipopolysaccharide, Escherichia coli O111 B4 co-treated with Adenosine Triphosphate] results in increased expression of CASP1 protein modified form] (PMID 32721574)
- nuciferine inhibits the reaction [lipopolysaccharide, Escherichia coli O111 B4 results in increased expression of CASP1 protein] (PMID 36577154)
- [Ovalbumin co-treated with lipopolysaccharide, Escherichia coli O111 B4] results in increased cleavage of CASP1 protein (PMID 34998855)
- [Ovalbumin co-treated with lipopolysaccharide, Escherichia coli O111 B4] results in increased expression of CASP1 mRNA (PMID 34998855)
- [trimethyltin hydroxide co-treated with lipopolysaccharide, Escherichia coli O111 B4] results in increased activity of CASP1 protein (PMID 33929904)
- Dexamethasone inhibits the reaction [lipopolysaccharide, Escherichia coli O111 B4 results in increased expression of CASP3 mRNA] (PMID 38729284)
- Dexamethasone inhibits the reaction [lipopolysaccharide, Escherichia coli O111 B4 results in increased expression of CASP3 protein] (PMID 38729284)
- forsythiaside inhibits the reaction [lipopolysaccharide, Escherichia coli O111 B4 results in increased expression of CASP3 mRNA] (PMID 38729284)
- forsythiaside inhibits the reaction [lipopolysaccharide, Escherichia coli O111 B4 results in increased expression of CASP3 protein] (PMID 38729284)
- Dexamethasone inhibits the reaction [lipopolysaccharide, Escherichia coli O111 B4 results in decreased expression of CAT protein] (PMID 38729284)
- forsythiaside inhibits the reaction [lipopolysaccharide, Escherichia coli O111 B4 results in decreased expression of CAT protein] (PMID 38729284)
- [pipoxolan co-treated with lipopolysaccharide, Escherichia coli O111 B4] results in increased expression of CAT protein (PMID 32677756)
- Resveratrol inhibits the reaction [lipopolysaccharide, Escherichia coli O111 B4 results in decreased activity of CAT protein] (PMID 25234611, 27052214)
- wogonin inhibits the reaction [lipopolysaccharide, Escherichia coli O111 B4 results in decreased activity of CAT protein] (PMID 26213241)
- [lipopolysaccharide, Escherichia coli O111 B4 co-treated with IFNG protein] affects the localization of CAV1 protein (PMID 20060843)
- methyl-beta-cyclodextrin inhibits the reaction [[lipopolysaccharide, Escherichia coli O111 B4 co-treated with IFNG protein] affects the localization of CAV1 protein] (PMID 20060843)
- Quercetin inhibits the reaction [[lipopolysaccharide, Escherichia coli O111 B4 co-treated with IFNG protein] affects the localization of CAV1 protein] (PMID 20060843)
- Chloroquine inhibits the reaction [lipopolysaccharide, Escherichia coli O111 B4 results in increased secretion of CCL1 protein] (PMID 22341560)
- N'-(3,4-dihydroxybenzylidene)-3-hydroxy-2-naphthahydrazide inhibits the reaction [lipopolysaccharide, Escherichia coli O111 B4 results in increased secretion of CCL1 protein] (PMID 22341560)
- TICAM2 protein affects the reaction [lipopolysaccharide, Escherichia coli O111 B4 results in increased secretion of CCL1 protein] (PMID 22341560)
- Chloroquine inhibits the reaction [lipopolysaccharide, Escherichia coli O111 B4 results in increased secretion of CCL11 protein] (PMID 22341560)
- MYD88 protein affects the reaction [lipopolysaccharide, Escherichia coli O111 B4 results in increased secretion of CCL11 protein] (PMID 22341560)
- 2-(7-(3,4-dimethoxyphenyl)imidazo(1,2-c)pyrimidin-5-ylamino)nicotinamide inhibits the reaction [lipopolysaccharide, Escherichia coli O111 B4 results in increased expression of CCL2 protein] (PMID 35681471)
- 2-Propanol inhibits the reaction [lipopolysaccharide, Escherichia coli O111 B4 results in increased expression of CCL2 protein] (PMID 22020770)
- alpha-cyano-(3,4-dihydroxy)-N-benzylcinnamide inhibits the reaction [lipopolysaccharide, Escherichia coli O111 B4 results in increased secretion of CCL2 protein] (PMID 21426947)
- arctigenin inhibits the reaction [lipopolysaccharide, Escherichia coli O111 B4 results in increased secretion of CCL2 protein] (PMID 21426947)
- Chloroquine inhibits the reaction [lipopolysaccharide, Escherichia coli O111 B4 results in increased secretion of CCL2 protein] (PMID 22341560)
- diallyl disulfide inhibits the reaction [lipopolysaccharide, Escherichia coli O111 B4 results in increased expression of CCL2 mRNA] (PMID 34896185)
- Dronabinol inhibits the reaction [lipopolysaccharide, Escherichia coli O111 B4 results in increased expression of CCL2 protein] (PMID 32385136)
- [FLT1 protein mutant form results in increased susceptibility to lipopolysaccharide, Escherichia coli O111 B4] which affects the expression of CCL2 mRNA (PMID 39233289)
- (+)-JQ1 compound inhibits the reaction [lipopolysaccharide, Escherichia coli O111 B4 results in increased expression of CCL2 mRNA] (PMID 24799421)
- (+)-JQ1 compound inhibits the reaction [lipopolysaccharide, Escherichia coli O111 B4 results in increased expression of CCL2 protein] (PMID 23420887)
- (+)-JQ1 compound inhibits the reaction [lipopolysaccharide, Escherichia coli O111 B4 results in increased secretion of CCL2 protein] (PMID 23420887)
- [lipopolysaccharide, Escherichia coli O111 B4 co-treated with IFNG protein] results in increased expression of CCL2 protein (PMID 23420887)
